RPS6KA5: pathway-derived functional interactions
Reactome functional interaction network. Organism: Homo sapiens.

RPS6KA5 acts on [activation, catalysis] ATF1, CREB1, EIF4EBP1.
RPS6KA5 acts on [activation] H3-3A, HMGN1.
RPS6KA5 acts on [catalysis, same complex, shared input] AP2A1, AP2A2, AP2B1, AP2M1, AP2S1, CLTA, CLTC, L1CAM, SH3GL2.
RPS6KA5 acts on [catalysis] NFKB1, RELA.
RPS6KA5 is acted on by [activation, catalysis, same reaction] MAPK3.
RPS6KA5 is acted on by [activation, catalysis] MAPK1, MAPK11, MAPK14.
RPS6KA5 is acted on by [activation] LPAR4.
RPS6KA5 is acted on by [expression control] NFYB.
RPS6KA5 is functionally linked, without direction, to [same reaction] PRKACA.